acetoacetate (Homo sapiens): relations recorded in HumanCyc
Pathway Commons derived these pairs by rule from the database's reactions. Any PMIDs belong to those reactions, and may not test the pair.

acetoacetate is produced from (S)-3-hydroxybutyrate; 2-oxoglutarate(2-).
acetoacetate is used to produce adenosine 5'-monophosphate(2-) [PMID 7061490, 12623130, 20102333, 23396451].
acetoacetate reacts with coenzyme A(4-) [PMID 4073493, 7061490, 12623130, 20102333, 23396451].